LINC00470 (Homo sapiens): relations recorded in Comparative Toxicogenomics Database

LINC00470 is affected by Aflatoxin B2 alpha [PMID 30157460]; aflatoxin B1 [PMID 30157460]; benzo[a]pyrene [PMID 30157460]; butanal [PMID 26079696]; calcitriol [PMID 16002434]; pentanal [PMID 26079696]; silicon dioxide [PMID 23806026, 25895662]; sodium arsenite [PMID 29301061].